gli2a (ZFIN:ZDB-GENE-990706-8)
Organism: Danio rerio
Type: Gene Ontology causal activity model

Annotated activities:
- gli2a acts causally upstream of or within odontogenesis [mutant phenotype: PMID 22253766]
- gli2a acts causally upstream of or within motor neuron axon guidance [mutant phenotype: PMID 12482713]
- gli2a acts causally upstream of or within regulation of neurogenesis [mutant phenotype: PMID 15890329]
- gli2a acts causally upstream of or within adenohypophysis morphogenesis [mutant phenotype: PMID 19056374]
- gli2a acts causally upstream of or within dorsal/ventral pattern formation [mutant phenotype: PMID 18060804]
- gli2a acts causally upstream of or within floor plate formation [genetic interaction: PMID 18060804]
- gli2a acts causally upstream of or within brain development [mutant phenotype: PMID 12620981]
- gli2a acts causally upstream of or within glomerulus development [mutant phenotype: PMID 10885753]
- gli2a acts causally upstream of or within neural tube patterning [mutant phenotype: PMID 24244857]
- gli2a acts causally upstream of or within somitogenesis [mutant phenotype: PMID 17689522]
- gli2a acts causally upstream of or within pituitary gland development [mutant phenotype: PMID 12710963]
- gli2a acts causally upstream of or within retinal ganglion cell axon guidance [mutant phenotype: PMID 10049354]
- gli2a acts causally upstream of or within optic nerve formation [mutant phenotype: PMID 10049354]
- gli2a acts causally upstream of or within pronephros development [mutant phenotype: PMID 10885753]
- gli2a acts causally upstream of or within blood circulation [mutant phenotype: PMID 9007249]
- gli2a acts causally upstream of or within muscle organ development [mutant phenotype: PMID 17046741]
- gli2a acts causally upstream of or within embryonic digestive tract morphogenesis [mutant phenotype: PMID 19123126]
- gli2a acts causally upstream of or within central nervous system neuron differentiation [mutant phenotype: PMID 18060804]
- gli2a acts causally upstream of or within endocrine pancreas development [mutant phenotype: PMID 11900460]
- gli2a acts causally upstream of or within smoothened signaling pathway [direct assay: PMID 12620981]
- gli2a acts causally upstream of or within 3'-UTR-mediated mRNA stabilization [genetic interaction: PMID 21447554]
- gli2a acts causally upstream of or within axon guidance [mutant phenotype: PMID 19846707]
- gli2a acts causally upstream of or within nervous system development [mutant phenotype: PMID 13129844]
- gli2a acts causally upstream of or within post-embryonic foregut morphogenesis [mutant phenotype: PMID 12618131]
- gli2a acts causally upstream of or within muscle cell fate specification [genetic interaction: PMID 24244857]
- gli2a acts causally upstream of or within somatic motor neuron differentiation [mutant phenotype: PMID 9007237]
- gli2a acts causally upstream of or within adenohypophysis development [mutant phenotype: PMID 12620981]
- gli2a acts causally upstream of or within striated muscle cell development [mutant phenotype: PMID 11428131]
- gli2a has sequence-specific DNA binding [direct assay: PMID 24244857]
Other statements:
- gli2a (located in non-motile cilium) [direct assay: PMID 20487519]
- gli2a (located in nucleus) [direct assay: PMID 20487519]